Pyridoxine 5'-phosphate biosynthesis in Pseudomonas syringae pv. syringae (strain B728a)

Class: Cofactor biosynthesis

Sub-pathway: pyridoxine 5'-phosphate from D-erythrose 4-phosphate
Step 2 of 5: Erythronate-4-phosphate dehydrogenase, gene pdxB (Psyr_1828), UniProt Q4ZVE7, EC 1.1.1.290
  4-phospho-D-erythronate + NAD(+) = (R)-3-hydroxy-2-oxo-4-phosphooxybutanoate + NADH + H(+) [RHEA:18829]
  Location: Cytoplasm
  Function: Catalyzes the oxidation of erythronate-4-phosphate to 3-hydroxy-2-oxo-4-phosphonooxybutanoate.
  Evidence for the pathway: by sequence model
Step 3 of 5: Phosphoserine aminotransferase, gene serC (Psyr_3646), UniProt Q4ZQ94, EC 2.6.1.52
  O-phospho-L-serine + 2-oxoglutarate = 3-phosphooxypyruvate + L-glutamate [RHEA:14329]
  4-(phosphooxy)-L-threonine + 2-oxoglutarate = (R)-3-hydroxy-2-oxo-4-phosphooxybutanoate + L-glutamate [RHEA:16573]
  Cofactors: pyridoxal 5'-phosphate
  Location: Cytoplasm
  Function: Catalyzes the reversible conversion of 3-phosphohydroxypyruvate to phosphoserine and of 3-hydroxy-2-oxo-4-phosphonooxybutanoate to phosphohydroxythreonine.
  Evidence for the pathway: by sequence model
Step 5 of 5: Pyridoxine 5'-phosphate synthase, gene pdxJ (Psyr_3948), UniProt Q4ZPE4, EC 2.6.99.2
  3-amino-2-oxopropyl phosphate + 1-deoxy-D-xylulose 5-phosphate = pyridoxine 5'-phosphate + phosphate + 2 H2O + H(+) [RHEA:15265]
  Location: Cytoplasm
  Function: Catalyzes the complicated ring closure reaction between the two acyclic compounds 1-deoxy-D-xylulose-5-phosphate (DXP) and 3-amino-2-oxopropyl phosphate (1-amino-acetone-3-phosphate or AAP) to form pyridoxine 5'-phosphate (PNP) and inorganic phosphate.
  Evidence for the pathway: by sequence model
